# sanguinarine reductase
EC 1.3.1.107
Class: Oxidoreductases > Acting on the CH-CH group of donors > With NAD+ or NADP+ as acceptor
Systematic name: dihydrosanguinarine:NAD(P)+ oxidoreductase

Reaction
- (1) dihydrosanguinarine + NAD(P)+ = sanguinarine + NAD(P)H + H+
- (2) dihydrochelirubine + NAD(P)+ = chelirubine + NAD(P)H + H+

Reactions in KEGG
- Dihydrosanguinarine + NAD+ <=> Sanguinarine + NADH + H+ (R10798)
- Dihydrosanguinarine + NADP+ <=> Sanguinarine + NADPH + H+ (R10799)
- Dihydrochelirubine + NAD+ <=> Chelirubine + NADH + H+ (R10800)
- Dihydrochelirubine + NADP+ <=> Chelirubine + NADPH + H+ (R10801)

Substrates
- dihydrosanguinarine; NAD+; NADP+; dihydrochelirubine

Products
- sanguinarine; NADH; NADPH; H+; chelirubine

Comment
- The enzyme, purified from the California poppy (Eschscholzia californica), is involved in detoxifying the phytoalexin sanguinarine produced by poppy itself (cf. EC 1.5.3.12, dihydrobenzophenanthridine oxidase), when it binds to the cell wall of the poppy cell. The reaction with NADPH is up to three times faster than that with NADH at low concentrations (<10 uM) of the dinucleotide. At higher concentrations the reaction with NADPH is inhibited but not that with NADH [1].

Orthologs
- sanguinarine reductase (SARED1, K20145)

History
- EC 1.3.1.107 created 2014

References
- Weiss D et al. Sanguinarine reductase, a key enzyme of benzophenanthridine detoxification. Plant Cell Environ 29:291-302 (2006) PMID:17080644
- Vogel M et al. Structure and mechanism of sanguinarine reductase, an enzyme of alkaloid detoxification. J Biol Chem 285:18397-406 (2010) PMID:20378534
